MNXR202124: reaction in the MetaNetX namespace

Reaction: N-terminal L-aspartyl-[protein] + N-acetyl-L-cysteine = N-terminal N(alpha)-acetyl-L-cysteinyl-L-aspartyl-[protein] + H2O
Not balanced or not checked.
Compounds:
- N-terminal L-aspartyl-[protein] (MNXM1090497; rheaG:12669)
- N-acetyl-L-cysteine (MNXM98606; chebi:78236), C5H8NO3S, charge -1, SMILES CC(=O)N[C@@H](CS)C(=O)[O-]
- N-terminal N(alpha)-acetyl-L-cysteinyl-L-aspartyl-[protein] (MNXM1563396; rheaG:18395)
- H2O (WATER; mnx:WATER), H2O, charge 0, SMILES [H]O[H]

The same reaction in each source database:
- Rhea 74579: N-terminal N(alpha)-acetyl-L-cysteinyl-L-aspartyl-[protein] + H2O = N-terminal L-aspartyl-[protein] + N-acetyl-L-cysteine
